Organism: Bacillus subtilis 168
Source: SubtiWiki functional category

Genes and their functions:
- cwlO (BSU_34800): cell wall synthesis, cell elongation
   product: endopeptidase-type autolysin
   reaction: cleaves the peptide bond between D-Glu (position 2 in the peptioglycan peptide) and m-diamino pimelic acid (position 3) [PMID 18266855]; degradation of gamma-polyglutamic acid [PMID 29458655]
   effectors: cwlO requires activation by ftsE-ftsX [PMID 23869552, 23855774]; activity requires functional mbl [PMID 23869552]; both enzymatic activities are inhibited by interaction with iseA [PMID 29458655]
   localization: extracellular (signal peptide) [PMID 18957862]; localizes to the outer lateral sidewall of the cell (via the N-terminal domain) [PMID 22139507]; cell membrane in a ftsX-dependent manner [PMID 23869552]
- ftsE (BSU_35260): control of cell wall synthesis
   product: ABC transporter (ATP-binding protein)
   reaction: necessary for the autolysin activity of cwlO [PMID 23855774]
   localization: membrane associated (via ftsX) [PMID 18573177]
- ftsX (BSU_35250): control of cell wall synthesis
   product: ABC transporter (membrane protein)
   reaction: necessary for the autolysin activity of cwlO [PMID 23855774]
   localization: cell membrane [PMID 23869552]
- lytE (BSU_09420): major autolysin, cell elongation and separation
   product: cell wall hydrolase (major autolysin),endopeptidase-type autolysin
   EC: 3.4.-.-
   reaction: cleaves the peptide bond between D-Glu (position 2 in the peptioglycan peptide) and m-diamino pimelic acid (position 3) [PMID 18266855]; degradation of gamma-polyglutamic acid [PMID 29458655]
   effectors: activity requires functional mreB and mreBH [PMID 23869552, 16950129]; both enzymatic activities are inhibited by interaction with iseA [PMID 29458655]; activity is inhibited by Mg2+ [PMID 35064120]
   localization: binds the cell wall [PMID 21261835]; localizes to cell septa, poles and lateral sidewall of the cell (via the N-terminal domain) [PMID 22139507]; localization to lateral cell wall depends on the interaction with mreBH [PMID 23869552]

This is the category Autolytic activity required for peptidoglycan synthesis (cell elongation)

Parent categories: Cellular processes > Cell envelope and cell division > Cell wall synthesis
